KPTN: pathway-derived functional interactions
Reactome functional interaction network. Organism: Homo sapiens.

- KPTN inhibits (-) [inhibition, same complex] CASTOR1, CASTOR2, SAMTOR, SESN1, SESN2.
- KPTN is functionally linked, without direction, to [activation, inhibition] ATP6V0B, ATP6V0C, ATP6V0D1, ATP6V0D2, ATP6V0E1, ATP6V0E2, ATP6V1A, ATP6V1B1, ATP6V1B2, ATP6V1C1, ATP6V1C2, ATP6V1D, ATP6V1E1, ATP6V1E2, ATP6V1F, ATP6V1G1, ATP6V1G2, ATP6V1G3, ATP6V1H, LAMTOR1, LAMTOR2, LAMTOR3, LAMTOR4, LAMTOR5, MLST8, MTOR, RHEB, RPTOR, RRAGA, RRAGB, RRAGC, RRAGD, TCIRG1.
- KPTN is functionally linked, without direction, to [same complex, same reaction] DEPDC5, ITFG2, KICS2, MIOS, NPRL2, NPRL3, SEC13, SEH1L, SZT2, WDR24, WDR59.